Organism: Homo sapiens

Receptors in cell-cell communication lists:
1. NRP2 (Neuropilin-2): listed by NicheNet v2

Ligand: FCRL6
Protein name: Fc receptor-like protein 6